MNXR151660: magnesium dechelatase

Reaction: pheophorbide a (MNXM1108548) + Mg(2+) (MNXM653) = 2 H(+) (MNXM1) + chlorophyllide a (MNXM735407)
Mass and charge balanced.
EC numbers: 4.99.1.10 (magnesium dechelatase)

The same reaction in each source database:
- MetaCyc RXN-7739: chlorophyllide a + 2 H+ => pheophorbide a + Mg2+
